# Tiamulin
KEGG compound C12065

## Properties
Formula: C28H47NO4S
Exact mass: 493.3226
Mol weight: 493.7421

## Comment
Same as: D06127

## Cross-references
CAS: 55297-95-5
PubChem: 14218
ChEBI: 44137
PDB-CCD: MUL[PDBj]
NIKKAJI: J12.323D
